Organism: Borreliella burgdorferi (strain ATCC 35210 / DSM 4680 / CIP 102532 / B31) (Borrelia burgdorferi)

Sub-pathway: CDP-diacylglycerol from sn-glycerol 3-phosphate
Step 2 of 3: 1-acyl-sn-glycerol-3-phosphate acyltransferase, gene plsC (BB_0037), UniProt Q59188, EC 2.3.1.51
  a 1-acyl-sn-glycero-3-phosphate + an acyl-CoA = a 1,2-diacyl-sn-glycero-3-phosphate + CoA [RHEA:19709]
  Function: Converts lysophosphatidic acid (LPA) into phosphatidic acid by incorporating acyl moiety at the 2 position.

Pathway: CDP-diacylglycerol biosynthesis (phospholipid metabolism) in Borreliella burgdorferi (strain ATCC 35210 / DSM 4680 / CIP 102532 / B31) (Borrelia burgdorferi).
